ATP1B2: pathway-derived functional interactions
Reactome functional interaction network. Organism: Homo sapiens.

ATP1B2 is functionally linked, without direction, to [same complex, same reaction] ATP1A1, ATP1A2, ATP1A3, ATP1A4, ATP1B1, ATP1B3, FXYD1, FXYD2, FXYD3, FXYD4, FXYD6, FXYD7.
ATP1B2 is functionally linked, without direction, to [same complex, shared input] BSG.